# Pcdhga1-Pcdhga3 complex

Organism: Mus musculus
Source: CORUM
Cell line: brain
Purification: coimmunoprecipitation
Reference: PMID 15347688

The interactions between CNR/Pcdhalpha and Pcdhgamma regulate their surface expression and contribute to the combinatorial diversity of cell recognition proteins in the brain.

Subunits (2):
- Pcdha4 (protocadherin alpha 4): Protocadherin alpha-4 
- Pcdhga3 (protocadherin gamma subfamily A, 3): Protein Pcdhga3

Functions: intracellular protein transport; protein targeting; protein transport; protein localization; cell adhesion
